MNXR175179: xenobiotic-transporting ATPase

Reaction: H(+) (MNXM1) [side 1] + ADP (MNXM40333) [side 1] + amiclenomycin (MNXM41763) [side 2] + phosphate (MNXM9) [side 1] = ATP (MNXM3) [side 1] + amiclenomycin (MNXM41763) [side 1] + H2O (WATER) [side 1]
Mass and charge balanced. Transport between compartments.
Compounds:
- H(+) (MNXM1; mnx:PROTON), H, charge 1, SMILES [H+]
- ADP (MNXM40333; chebi:456216), C10H12N5O10P2, charge -3, SMILES NC1=NC=NC2=C1N=CN2[C@@H]1O[C@H](COP(=O)([O-])OP(=O)([O-])[O-])[C@@H](O)[C@H]1O
- amiclenomycin (MNXM41763; metacycM:CPD0-1481), C12H17O2, charge -1, SMILES C[C@@H](CC[C@H]1C=C[C@@H](C)C=C1)C(=O)[O-]
- phosphate (MNXM9; chebi:43474), HO4P, charge -2, SMILES [H]OP(=O)([O-])[O-]
- ATP (MNXM3; chebi:30616), C10H12N5O13P3, charge -4, SMILES NC1=NC=NC2=C1N=CN2[C@@H]1O[C@H](COP(=O)([O-])OP(=O)([O-])OP(=O)([O-])[O-])[C@@H](O)[C@H]1O
- H2O (WATER; mnx:WATER), H2O, charge 0, SMILES [H]O[H]
EC numbers: 3.6.3.44 (Transferred entry: 7.6.2.2)

The same reaction in each source database:
- ModelSEED rxn18877 (xenobiotic-transporting ATPase; 3.6.3.44-RXN.ce.metaexp.CPD0-1481_CPD0-1481; ATP phosphohydrolase (steroid-exporting); ATP phosphohydrolase (xenobiotic-exporting); MDR protein; P-glycoprotein; PDR protein; multidrug-resistance protein; pleiotropic-drug-resistance protein; steroid-transporting ATPase): H2O [inside] + ATP [inside] + amiclenomycin [inside] = ADP [inside] + Phosphate [inside] + H+ [inside] + amiclenomycin [outside]
